Pathway figure: The role of the PHDs in the cell cycle
Paper: Cell cycle progression in response to oxygen levels. Brian Ortmann, et al. Cell Mol Life Sci. 2014;71(18):3569-3582. PMC4143607, Fig. 5
Text mining of the figure suggests these Homo sapiens genes: CEP192, SKP2, ATR

Caption: The role of the PHDs in the cell cycle. Schematic diagram showing the roles played by PHD1, 2 and 3 in the cell cycle. PHD1 has been shown to regulate centrosome function and hence mitotic spindle formation through the regulation of the levels of Cep192. Hydroxylation of Cep192 mediates the polyubiquitination by the Skp2 E3 ligase and proteasomal degradation. PHD3 is known to play a key role in the DNA damage response through its ability to hydroxylate HCLK2. Hydroxylation of HCLK2 leads to activation of ATR Chk1 pathway which causes cell cycle arrest. The role of PHD2 in the cell cycle is less clear. Several studies have shown that PHD2 leads to increased proliferation while others have shown a decrease in cell proliferation. Currently, there are no other validated cell cycle targets of PHD2 other than HIFα
